# 1.1.1.42 Isocitrate dehydrogenases
Organism: Homo sapiens
Source: scConnect, family

Members (2):
1. IDH1, IDH2